Source: MetaCyc pathway diagram

Processes:
1. H2O + formaldehyde + NAD+ => NADH + formate + 2 H+
   catalysed by: FdhA (needs or is activated by Pd2+, Ni2+); Ald

This is the pathway formaldehyde oxidation IV (thiol-independent)

Identifier: FORMASS-PWY
